Sterol biosynthesis in Solanum lycopersicum (Tomato) (Lycopersicon esculentum)

Class: Steroid biosynthesis

Member: Cytochrome P450 710A11, gene CYP710A11, UniProt Q1T7C2, EC 1.14.19.41
  5-dehydroepisterol + NADPH + O2 + H(+) = ergosta-5,7,22,24(28)-tetraen-3beta-ol + NADP(+) + 2 H2O [RHEA:33467] PMID:16531502
  Cofactors: heme
  Location: Membrane; Single-pass membrane protein
  Function: Required to form the C-22 double bond in the sterol side chain. Possesses in vitro C-22 desaturase activity toward beta-sitosterol to produce stigmasterol. No activity with 24-epi-campesterol.
  Evidence for the pathway: experimental (PMID:16531502)
